A compound

Properties:
  Formula: C15H12O7
  Exact mass: 304.0583
  Mol weight: 304.25

Reactions:
  Taxifolin <=> this compound (R13083)
  this compound + 2 H2O <=> 3,4-Dihydroxyphenylacetate + Phloroglucinol + CO2 + 2 H+ (R13085)

Pathways:
  Degradation of flavonoids (map00946)
  Metabolic pathways (map01100)

Name of this compound: Alphitonin
KEGG compound C22552

Cross-references:
  PubChem: 497619911
